# Apoferritin
KEGG compound C05779

Reactions
Apoferritin + n Fe3+ <=> Ferritin (R09422)

Pathways
Porphyrin metabolism (map00860)

Cross-references
CAS: 9013-31-4
PubChem: 8074
